Organism: Homo sapiens

Ligands in cell-cell communication lists:
- CDH1 (Cadherin-1): listed by CellChatDB (via LIANA), CellChatDB v2, CellPhoneDB (via LIANA), CellPhoneDB v5, CellTalkDB, Cellinker (via LIANA), ConnectomeDB2025, EMBRACE (via LIANA), ICELLNET (via LIANA), ICELLNET v2, LIANA consensus, LRdb, NicheNet v1, NicheNet v2, OmniPath ligrecextra, Ramilowski 2015, connectomeDB2020, iTALK; CDH1 signalling; cell-cell contact; Adhesion by Cadherin; ligand-receptor; Cell adhesion; plasma membrane ligand; putative; predicted; PMID 19604491, 16904340, 32196115, 32103204, 16461340
- CDH2 (Cadherin-2): listed by ConnectomeDB2025; inferred from the human pair; PMID 16461340, 19855082
- CDH4 (Cadherin-4): listed by ConnectomeDB2025; inferred from the human pair; PMID 16461340

Receptor: KLRG1
Protein name: Killer cell lectin-like receptor subfamily G member 1